Caption: The diagram was constructed based on the metabolic pathways summarized in the hypersensitive cell death response in Arabidopsis by Raffaele et al. Enzymes and partial diagrams marked in red or green indicate strongly enhanced or repressed regulation, respectively, in russet fruit skin at the transcript and/or protein levels. The differential regulation of wax esters in russet skin are indicated in red. We hypothesize that a low content of VLCFAs represses the biosynthesis of signaling molecules that could block or alter the signaling pathway, as indicated by the dotted arrow. PM plasma membrane; CW cell wall
Paper: Proteome and transcriptome profile analysis reveals regulatory and stress-responsive networks in the russet fruit skin of sand pear. Yuezhi Wang, et al. Hortic Res. 2020;7:16. PMC6994700, F8
Pathway figure: Proteome and transcriptome profile analysis reveals regulatory and stress-responsive networks in the russet fruit skin of sand pear
